MNXR171178: reaction in the MetaNetX namespace

Reaction: adenosine in rRNA + S-adenosyl-L-methionine = N(6)-methyladenosine in rRNA + S-adenosyl-L-homocysteine
Not balanced or not checked.
Compounds:
- adenosine in rRNA (MNXM1091048; rheaG:15198)
- S-adenosyl-L-methionine (MNXM1363767; chebi:59789), C15H23N6O5S, charge 1, SMILES C[S+](CC[C@H]([NH3+])C(=O)[O-])C[C@H]1O[C@@H](N2C=NC3=C2N=CN=C3N)[C@H](O)[C@@H]1O
- N(6)-methyladenosine in rRNA (MNXM1091049; rheaG:15199)
- S-adenosyl-L-homocysteine (MNXM1102167; chebi:57856), C14H20N6O5S, charge 0, SMILES NC1=NC=NC2=C1N=CN2[C@@H]1O[C@H](CSCC[C@H]([NH3+])C(=O)[O-])[C@@H](O)[C@H]1O

The same reaction in each source database:
- Rhea 58728: adenosine in rRNA + S-adenosyl-L-methionine = N(6)-methyladenosine in rRNA + S-adenosyl-L-homocysteine + H(+)
